Pathway: L-rhamnose degradation
Organism: Shouchella clausii (strain KSM-K16) (Alkalihalobacillus clausii)

Class: Carbohydrate degradation

Sub-pathway: glycerone phosphate from L-rhamnose
Step 1 of 3: Bifunctional enzyme RhaA/RhaB, gene rhaAB (ABC0374), UniProt Q5WL39, EC 2.7.1.5, 5.3.1.14
  L-rhamnulose + ATP = L-rhamnulose 1-phosphate + ADP + H(+) [RHEA:20117]
  L-rhamnopyranose = L-rhamnulose [RHEA:23160]
  Cofactors: Mn(2+)
  Location: Cytoplasm
Step 2 of 3: Bifunctional enzyme RhaA/RhaB, gene rhaAB (ABC0374), UniProt Q5WL39, EC 2.7.1.5, 5.3.1.14
  L-rhamnulose + ATP = L-rhamnulose 1-phosphate + ADP + H(+) [RHEA:20117]
  L-rhamnopyranose = L-rhamnulose [RHEA:23160]
  Cofactors: Mn(2+)
  Location: Cytoplasm
